Protein-p22 (cpd27970) in ModelSEED biochemistry

Synonyms: a protein p22

MetaCyc Protein-p22

Formed in:
- Norovirus-ORF1 <=> 3C-like-protease + NTPase + Protein-p22 + Protein-p48 + RNA-directed-RNA-polymerase (rxn18130, EC 3.4.22.66)
- H2O + Norovirus-ORF1 <=> 3C-like-protease + NTPase + Protein-p22 + Protein-p48 + RNA-directed-RNA-polymerase (rxn46562, EC 3.4.22.66)